oxidative stress induced gene expression via nrf2

Organism: Homo sapiens
Source: BioCarta (as imported by the Pathway Interaction Database) arenrf2pathway

Steps (the source gives no order; links and order are inferred where one step's product is used by another):

Reaction 1
Inputs: PKC
Outputs: PKC {active}
Catalysed by: ROS
Where:
  PKC = any of PKC-alpha (PRKCA), PKC-beta (PRKCB)
  PKC {active} = any of PKC-alpha (PRKCA), PKC-beta (PRKCB)
Next: step 2

Reaction 2: Complex assembly
Inputs: Nrf2/Keap1
Outputs: Keap1 + Nrf2 (NFE2L2) [cytoplasm]
Catalysed by: PKC {active}
Where:
  Nrf2/Keap1 = complex of Keap1, Nrf2 (NFE2L2)
Next: step 3

Reaction 3: Transport
Inputs: Nrf2 (NFE2L2) [cytoplasm]
Outputs: Nrf2 (NFE2L2) [nucleus]
Next: step 4, step 12

Reaction 4: Complex assembly
Inputs: bZip + Nrf2 (NFE2L2)
Outputs: Nrf2/bZip
Compartment: nucleus
Where:
  bZip = any of c-FOS, c-JUN, ATF4 (FXYD2), CREB (CREB1)
  Nrf2/bZip = complex of bZip, Nrf2 (NFE2L2)
Next: step 5, step 6, step 7, step 8, step 9, step 10, step 11

Reaction 5: Gene expression
Product: gamma-glutyamylcysteine synthase
Positive regulators: Nrf2/bZip [nucleus]

Reaction 6: Gene expression
Product: GSTA2
Positive regulators: Nrf2/bZip [nucleus]

Reaction 7: Gene expression
Product: Heme oxygenase
Positive regulators: Nrf2/bZip [nucleus]
Where:
  Heme oxygenase = any of HO-1 (HMOX1), HMOX2

Reaction 8: Gene expression
Product: nadph2:quinone reductase (CRYZ)
Positive regulators: Nrf2/bZip [nucleus]

Reaction 9: Gene expression
Product: UGT1A6
Positive regulators: Nrf2/bZip [nucleus]

Reaction 10: Gene expression
Product: AFAR (AKR7A2)
Positive regulators: Nrf2/bZip [nucleus]

Reaction 11: Gene expression
Product: nadph-dependent cytochrome c reductase (POR)
Positive regulators: Nrf2/bZip [nucleus]

Reaction 12: Complex assembly
Inputs: Small Mafs + Nrf2 (NFE2L2)
Outputs: Nrf2/Small Mafs
Compartment: nucleus
Where:
  Small Mafs = any of MafF, MafG, MafK
  Nrf2/Small Mafs = complex of Nrf2 (NFE2L2), Small Mafs

Genes (18): AKR7A2, CREB1, CRYZ, FOS, FXYD2, GSTA2, HMOX1, HMOX2, JUN, KEAP1, MAFF, MAFG, MAFK, NFE2L2, POR, PRKCA, PRKCB, UGT1A6